Differential Association of Free, Conjugated, and Bound Forms of Polyamines and Transcript Abundance of Their Biosynthetic and Catabolic Genes During Drought/Salinity Stress in Tomato (Solanum lycopersicum L.) Leaves
Differential Association of Free, Conjugated, and Bound Forms of Polyamines and Transcript Abundance of Their Biosynthetic and Catabolic Genes During Drought/Salinity Stress in Tomato (Solanum lycopersicum L.) Leaves. Rakesh K. Upadhyay, et al. Front Plant Sci. 2021;12:743568. PMC8555666, F10

Cytoscape analyses (interactive networks) of different PAs form with the transcript abundances of genes analyzed during drought and salinity stress. Positive (red) and negative (blue) correlations of cellular levels of PUT-F, SPD-F, SPM-F, PUT-C, SPD-C, SPM-C, PUT-B, SPD-B, and SPM-B, and transcript abundance of PAs biosynthesis and catabolizing enzymes genes are shown. Also included in the Cytoscape analysis are the Pearson correlations of selected drought (A) and salinity (B) stress maker genes and photosynthesis processes and carbon fixation pathway genes. Other details are given in the section “Materials and Methods.”

Automatic matches of the figure's words to Homo sapiens gene names (unchecked): PEPC, ARG2, SOST
